MNXR131970: unspecific monooxygenase

Reaction: N-Hydroxy-IQ + NADP(+) + H2O = H(+) + 3-methyl-3H-imidazo[4,5-f]quinolin-2-amine + O2 + NADPH
Mass and charge balanced.
Compounds:
- N-Hydroxy-IQ (MNXM107081; chebi:176919), C11H10N4O, charge 0, SMILES CN1C(NO)=NC2=C1C=CC1=C2C=CC=N1
- NADP(+) (MNXM5; chebi:58349), C21H25N7O17P3, charge -3, SMILES NC(=O)C1=CC=C[N+]([C@@H]2O[C@H](COP(=O)([O-])OP(=O)([O-])OC[C@H]3O[C@@H](N4C=NC5=C4N=CN=C5N)[C@H](OP(=O)([O-])[O-])[C@@H]3O)[C@@H](O)[C@H]2O)=C1
- H2O (WATER; mnx:WATER), H2O, charge 0, SMILES [H]O[H]
- H(+) (MNXM1; mnx:PROTON), H, charge 1, SMILES [H+]
- 3-methyl-3H-imidazo[4,5-f]quinolin-2-amine (MNXM34830; chebi:42725), C11H10N4, charge 0, SMILES CN1C(N)=NC2=C1C=CC1=NC=CC=C12
- O2 (MNXM735438; chebi:15379), O2, charge 0, SMILES O=O
- NADPH (MNXM738702; chebi:57783), C21H26N7O17P3, charge -4, SMILES NC(=O)C1=CN([C@@H]2O[C@H](COP(=O)([O-])OP(=O)([O-])OC[C@H]3O[C@@H](N4C=NC5=C4N=CN=C5N)[C@H](OP(=O)([O-])[O-])[C@@H]3O)[C@@H](O)[C@H]2O)C=CC1
EC numbers: 1.14.14.1 (unspecific monooxygenase)

The same reaction in each source database:
- SABIO-RK 13352: H+ + NADPH + O2 + 2-Amino-3-methylimidazo[4,5-f]quinoline = H2O + NADP+ + 2-Hydroxyamino-3-methylimidazo[4,5-f]quinoline
